Reaction: RH + H2O2 + bromide = Bromide + 2 H2O
Not balanced or not checked.
Compounds:
- RH (MNXM681118; seedM:cpd28035), *, charge 0, SMILES [*]
- H2O2 (MNXM732620; chebi:16240), H2O2, charge 0, SMILES [H]OO[H]
- bromide (MNXM740736; chebi:15858), Br, charge -1, SMILES [Br-]
- Bromide (MNXM731500; seedM:cpd22474), Br*, charge 0, SMILES [*]Br
- H2O (WATER; mnx:WATER), H2O, charge 0, SMILES [H]O[H]

The same reaction in each source database:
- ModelSEED: H2O2 + H+ + HBr + RH = 2 H2O + Bromide

Names: bromide peroxidase; RXN-11329.c; bromide:hydrogen-peroxide oxidoreductase; bromoperoxidase; eosinophil peroxidase; haloperoxidase (ambiguous)
EC numbers: 1.11.1.18 (bromide peroxidase)
Source identifiers: ModelSEED rxn21640
MetaNetX MNXR175986
